TBX2 (Homo sapiens): relations recorded in Comparative Toxicogenomics Database
Pathway Commons computed the links between genes from records about chemicals. Many just mean that two genes share a chemical or a treatment in the cited papers.

TBX2 has its expression controlled by BMP4 [PMID 34480604]; EGF [PMID 34480604]; FGF1 [PMID 34480604]; FGF2 [PMID 34480604]; FGF9 [PMID 34480604]; HGF [PMID 34480604]; INHBA [PMID 34480604]; NOG [PMID 27188386]; WNT3A [PMID 34480604].
TBX2 is affected by Arsenic [PMID 25304211]; CHIR 99021 [PMID 34480604]; L-ascorbic acid [PMID 34480604]; L-ascorbic acid 2-phosphate [PMID 34480604]; N(alpha)-methyl-L-tryptophan [PMID 31054353]; XAV939 [PMID 34480604]; all-trans-retinoic acid [PMID 21934132, 23724009]; aristolochic acid A [PMID 33212167]; arotinoid acid [PMID 34480604]; benzo[a]pyrene [PMID 26238291]; bis(2-ethylhexyl) phthalate [PMID 31163220]; bisphenol A [PMID 31601247]; caffeine [PMID 35688186]; clothianidin [PMID 29044138]; copper(II) sulfate [PMID 19549813]; cortisol [PMID 34480604]; cyclosporin A [PMID 27989131, 33631201]; diallyl disulfide [PMID 36758788]; diallyl trisulfide [PMID 34995734]; dorsomorphin [PMID 27188386]; doxorubicin [PMID 29803840]; fulvestrant [PMID 31601247]; menadione [PMID 20044591]; raloxifene hydrochloride [PMID 16202921]; rotenone [PMID 33512557].
TBX2 is affected by silicon dioxide [PMID 23806026]; sodium arsenite [PMID 30528433]; sunitinib [PMID 31533062]; tebuconazole [PMID 30458266]; trichostatin A [PMID 24935251, 26272509, 27188386]; triclosan [PMID 30510588]; urethane [PMID 28818685]; valproic acid [PMID 24896083, 26272509, 27188386, 29154799]; vorinostat [PMID 27188386].